# 7-Hydroxy-6-methyl-8-ribityllumazine
KEGG compound C05995
Also called: 7-Oxolumazine; 6-Methyl-7-oxo-8-ribityllumazine

[Properties]
- Formula: C12H16N4O7
- Exact mass: 328.1019
- Mol weight: 328.28

[Reactions]
- 6,7-Dimethyl-8-(D-ribityl)lumazine <=> 7-Hydroxy-6-methyl-8-ribityllumazine (R04458)

[Pathways]
- Riboflavin metabolism (map00740)

[Comment]
- including tautomers

[Cross-references]
- PubChem: 8269
- ChEBI: 27581
- PDB-CCD: 1VY[PDBj]
- J-GLOBAL: J2.760.844B
